Trim23 (tripartite motif-containing 23)
Mus musculus, UbiBrowser, known E3 ligase substrates

E3 family: RING

Substrates (1):
- Ano1 (anoctamin 1, calcium activated chloride channel): In vitro and in vivo assays demonstrated that whereas TRIM23 ubiquitinated ANO1 leading to its stabilization, TRIM21 ubiquitinated ANO1 and induced its degradation; PMID 33957127
